NPIPB12 (Homo sapiens): relations recorded in Comparative Toxicogenomics Database

NPIPB12 is affected by aristolochic acid A [PMID 33212167].